Targets of CUP2
Saccharomyces cerevisiae S288C, Saccharomyces Genome Database

Regulator gene: YGL166W, Cup2p

Targets (31):
- YNCB0013W (tQ(UUG)B), tRNA-Gln: microarray RNA expression level
- YRO2 (YBR054W), Yro2p: microarray RNA expression level
- GLK1 (YCL040W), glucokinase: microarray RNA expression level
- HSP30 (YCR021C), Hsp30p: microarray RNA expression level
- VAM6 (YDL077C), Vam6p: microarray RNA expression level
- SCM3 (YDL139C), Scm3p: microarray RNA expression level
- PEX10 (YDR265W), ubiquitin-protein ligase peroxin 10: microarray RNA expression level
- YEL025C, uncharacterized protein: microarray RNA expression level
- SDD1 (YEL057C), Sdd1p: microarray RNA expression level
- SEC3 (YER008C), GTP-Rho binding exocyst subunit SEC3: microarray RNA expression level
- RGI1 (YER067W), Rgi1p: microarray RNA expression level
- SPI1 (YER150W), Spi1p: microarray RNA expression level
- GSY1 (YFR015C), glycogen (starch) synthase GSY1: microarray RNA expression level
- IGD1 (YFR017C), Igd1p: microarray RNA expression level
- STF2 (YGR008C), ATPase-stabilizing factor family protein: microarray RNA expression level
- TPO2 (YGR138C), spermine transporter: microarray RNA expression level
- AIM17 (YHL021C), Aim17p: microarray RNA expression level
- NRE1 (YIR035C), sepiapterin reductase family protein: microarray RNA expression level
- NET1 (YJL076W), Net1p: microarray RNA expression level
- YPK1 (YKL126W), serine/threonine protein kinase YPK1: microarray RNA expression level
- HSP104 (YLL026W), chaperone ATPase HSP104: microarray RNA expression level
- NCW2 (YLR194C), Ncw2p: microarray RNA expression level
- YLR297W, uncharacterized protein: microarray RNA expression level
- TMA10 (YLR327C), Tma10p: microarray RNA expression level
- TSL1 (YML100W), trehalose 6-phosphate synthase/phosphatase complex subunit: microarray RNA expression level
- GAD1 (YMR250W), glutamate decarboxylase GAD1: microarray RNA expression level
- YGP1 (YNL160W), Ygp1p: microarray RNA expression level
- CMK2 (YOL016C), calmodulin-dependent protein kinase CMK2: microarray RNA expression level
- TPO4 (YOR273C), Tpo4p: microarray RNA expression level
- CIP1 (YPL014W), Cip1p: microarray RNA expression level
- YPR099C, uncharacterized protein: microarray RNA expression level
